RYR2: pathway-derived functional interactions
Reactome functional interaction network. Organism: Homo sapiens.

- RYR2 is acted on by [activation] SRI.
- RYR2 is functionally linked, without direction, to [same complex] ASPH, FKBP1B, TRDN.
- RYR2 is functionally linked, without direction, to [same reaction] CALM3.
- RYR2 is inhibited by (-) [inhibition] CLIC2.